Organism: Escherichia coli K-12
EC: 1.1.1.77
Copies in the complex: 2

Reactions catalysed:
(S)-lactaldehyde + NADH + Hydrogen Ion => NAD + (S)-Propane-1,2-diol
Ethylene glycol + NAD <=> Glycolaldehyde + NADH + Hydrogen Ion

Function:
Involved in oxidoreductase activity. (R)-propane-1,2-diol + NAD(+) = (R)- lactaldehyde + NADH.

Enzyme or complex: L-1,2-propanediol oxidoreductase (Lactaldehyde reductase, fucO, UniProt P0A9S1)